EC 1.15.1.1: superoxide dismutase (BRENDA) (part 36 of 36)
Reaction: 2 superoxide + 2 H+ = O2 + H2O2

Names used (continued):
- SODA; Trypanosoma brucei, Yersinia enterocolitica [Dufernez 2006, Dhar 2013]
- SodB; Pseudomonas putida, Yersinia enterocolitica, Nostoc sp. PCC 7120 = FACHB-418 [Heim 2003, Dhar 2013, Wang 2016a]
- SODB1; Trypanosoma brucei [Dufernez 2006]
- SODB2; Trypanosoma brucei [Dufernez 2006]
- SodC; Trypanosoma brucei, Burkholderia cenocepacia, Coxiella burnetii [Dufernez 2006, Keith 2007, Brennan 2015]
- SodC (ambiguous); Yersinia enterocolitica [Dhar 2013]
- SODI; Aspergillus glaucus [Abrashev 2016]
- SODII; Trypanosoma cruzi, Aspergillus glaucus [Mateo 2008, Abrashev 2016]
- SODIII; Trypanosoma cruzi [Mateo 2008]
- SODIV; Trypanosoma cruzi [Mateo 2008]
- SSO0316 (locus name); Saccharolobus solfataricus [Maaty 2009]
- superoxide dismutase; Sulfitobacter sp., Pibocella sp., Amphiprora kufferathii, Gallus gallus [Hünken 2008, Wawrzykowski 2011]
- superoxide dismutase 1; Mus musculus, Homo sapiens [Donate 2008, Verreth 2007, Trubiani 2007, Tuller 2009, Zhang 2015]
- superoxide dismutase [Cu-Zn] (UniProt); Leptopilina boulardi, Leptopilina heterotoma, Homo sapiens [Colinet 2011, Rasheed 2014]

Specific activity (µmol/min/mg):
- 1331 recombinant SOD1-Lys7 chimera, pH not specified in the publication, temperature not specified in the publication; Beauveria bassiana [Xie 2010]
- 178.7 recombinant wild-type SOD1, pH not specified in the publication, temperature not specified in the publication; Beauveria bassiana [Xie 2010]
- 2.585 purified recombinant Mn-reconstituted wild-type SOD, pH 7.8, 25°C; Aeropyrum pernix [Li 2017]
- 3788 recombinant SOD1 mutant P143S/P145L, pH not specified in the publication, temperature not specified in the publication; Beauveria bassiana [Xie 2010]
- 4.155 purified recombinant Mn-reconstituted N-terminal domain mutant SOD, pH 7.8, 25°C; Aeropyrum pernix [Li 2017]

Organic Solvent Stability:
- recombinant N-terminal domain of the enzyme SOD obtained by in vitro reconstitution (Mn-rec ntdSODAp) exhibits higher tolerance for denaturants and organic media than recombinant wild-type Mn-rec SODAp; Aeropyrum pernix [Li 2017]

Temperature Stability [°C]:
- 100 recombinant wild-type enzyme SODAp retains 44&% of maximal activity, while recombinant Mn-rec ntdSODAp N-termina domain retains 58% activity; Aeropyrum pernix [Li 2017]
- 30 50 purified enzyme mutants H29A and H171A, 30 min, stable; Thermus thermophilus [Li 2016c]
- 70 110 recombinant N-terminal domain of the enzyme SOD obtained by in vitro reconstitution (Mn-rec ntdSODAp) exhibits improved optimum temperature at 70°C and dramatically enhanced thermostability especially at 110°C with enhanced pH stability from pH 4 to pH 10; Aeropyrum pernix [Li 2017]
- 70 purified enzyme mutants H29A and H171A, 30 min, retain 51% and 36.7% activity, respectively, mutant H29A retains 20% activity after 1 h, half-lives of SOD activity for His171Ala and His29Ala mutants are 33 and 15 min; Thermus thermophilus [Li 2016c]
- 80 mutant H171A retains 20% activity after 1 h; Thermus thermophilus [Li 2016c]

pH Optimum:
- 7.8 assay at; Aeropyrum pernix [Li 2017]
- 8.2 assay at; Thermus thermophilus [Li 2016c]

References:
[Dufernez 2006] Dufernez, F.; Yernaux, C.; Gerbod, D.; Noel, C.; Chauvenet, M.; Wintjens, R.; Edgcomb, V.P.; Capron, M.; Opperdoes, F.R.; Viscogliosi, E. The presence of four iron-containing superoxide dismutase isozymes in trypanosomatidae: characterization, subcellular localization, and phylogenetic origin in Trypanosoma brucei (2006), Free Radic. Biol. Med., 40, 210-225.
[Keith 2007] Keith, K.E.; Valvano, M.A. Characterization of SodC, a periplasmic superoxide dismutase from Burkholderia cenocepacia (2007), Infect. Immun., 75, 2451-2460.
[Heim 2003] Heim, S.; Ferrer, M.; Heuer, H.; Regenhardt, D.; Nimtz, M.; Timmis, K.N. Proteome reference map of Pseudomonas putida strain KT2440 for genome expression profiling: distinct responses of KT2440 and Pseudomonas aeruginosa strain PAO1 to iron deprivation and a new form of superoxide dismutase (2003), Environ. Microbiol., 5, 1257-1269.
[Donate 2008] Donate, F.; Juarez, J.C.; Burnett, M.E.; Manuia, M.M.; Guan, X.; Shaw, D.E.; Smith, E.L.; Timucin, C.; Braunstein, M.J.; Batuman, O.A.; Mazar, A.P. Identification of biomarkers for the antiangiogenic and antitumour activity of the superoxide dismutase 1 (SOD1) inhibitor tetrathiomolybdate (ATN-224) (2008), Br. J. Cancer, 98, 776-783.
[Verreth 2007] Verreth, W.; De Keyzer, D.; Davey, P.C.; Geeraert, B.; Mertens, A.; Herregods, M.C.; Smith, G.; Desjardins, F.; Balligand, J.L.; Holvoet, P. Rosuvastatin restores superoxide dismutase expression and inhibits accumulation of oxidized LDL in the aortic arch of obese dyslipidemic mice (2007), Br. J. Pharmacol., 151, 347-355.
[Trubiani 2007] Trubiani, G.; Al Chawaf, A.; Belsham, D.D.; Barsyte-Lovejoy, D.; Lovejoy, D.A. Teneurin carboxy (C)-terminal associated peptide-1 inhibits alkalosis-associated necrotic neuronal death by stimulating superoxide dismutase and catalase activity in immortalized mouse hypothalamic cells (2007), Brain Res., 1176, 27-36.
[Hünken 2008] Hünken, M.; Harder, J.; Kirst, G.O. Epiphytic bacteria on the Antarctic ice diatom Amphiprora kufferathii Manguin cleave hydrogen peroxide produced during algal photosynthesis (2008), Plant Biol., 10, 519-526.
[Mateo 2008] Mateo, H.; Marin, C.; Perez-Cordon, G.; Sanchez-Moreno, M. Purification and biochemical characterization of four iron superoxide dismutases in Trypanosoma cruzi (2008), Mem. Inst. Oswaldo Cruz, 103, 271-276.
[Tuller 2009] Tuller, E.R.; Beavers, C.T.; Lou, J.R.; Ihnat, M.A.; Benbrook, D.M.; Ding, W.Q. Docosahexaenoic acid inhibits superoxide dismutase 1 gene transcription in human cancer cells: the involvement of peroxisome proliferator-activated receptor alpha and hypoxia-inducible factor-2alpha signaling (2009), Mol. Pharmacol., 76, 588-595.
[Xie 2010] Xie, X.; Ying, S.; Feng, M. Characterization of a new Cu/Zn-superoxide dismutase from Beauveria bassiana and two site-directed mutations crucial to its antioxidation activity without chaperon (2010), Enzyme Microb. Technol., 46, 217-222.
[Wawrzykowski 2011] Wawrzykowski, J.; Kankofer, M. Changes in activity during storage and characteristics of superoxide dismutase from hen eggs (Gallus gallus domesticus) (2011), Eur. Food Res. Technol., 232, 479-484.
[Maaty 2009] Maaty, W.S.; Wiedenheft, B.; Tarlykov, P.; Schaff, N.; Heinemann, J.; Robison-Cox, J.; Valenzuela, J.; Dougherty, A.; Blum, P.; Lawrence, C.M.; Douglas, T.; Young, M.J.; Bothner, B. Something old, something new, something borrowed; how the thermoacidophilic archaeon Sulfolobus solfataricus responds to oxidative stress (2009), PLoS One, 4, e6964.
[Colinet 2011] Colinet, D.; Cazes, D.; Belghazi, M.; Gatti, J.L.; Poirie, M. Extracellular superoxide dismutase in insects: characterization, function, and interspecific variation in parasitoid wasp venom (2011), J. Biol. Chem., 286, 40110-40121.
[Dhar 2013] Dhar, M.S.; Gupta, V.; Virdi, J.S. Detection, distribution and characterization of novel superoxide dismutases from Yersinia enterocolitica Biovar 1A (2013), PLoS ONE, 8, e63919.
[Wang 2016a] Wang, W.; Xia, M.X.; Chen, J.; Yuan, R.; Deng, F.N.; Shen, F.F. Gene expression characteristics and regulation mechanisms of superoxide dismutase and its physiological roles in plants under stress (2016), Biochemistry (Moscow), 81, 465-480 .
[Li 2017] Li, M.; Guo, S.; Li, X.; Wang, Q.; Zhu, L.; Yin, C.; Wang, W. Engineering a highly thermostable and stress tolerant superoxide dismutase by N-terminal modification and metal incorporation (2017), Biotechnol. Bioprocess Eng., 22, 725-733 .
[Brennan 2015] Brennan, R.E.; Kiss, K.; Baalman, R.; Samuel, J.E. Cloning, expression, and characterization of a Coxiella burnetii Cu/Zn superoxide dismutase (2015), BMC Microbiol., 15, 99 .
[Abrashev 2016] Abrashev, R.; Feller, G.; Kostadinova, N.; Krumova, E.; Alexieva, Z.; Gerginova, M.; Spasova, B.; Miteva-Staleva, J.; Vassilev, S.; Angelova, M. Production, purification, and characterization of a novel cold-active superoxide dismutase from the Antarctic strain Aspergillus glaucus 363 (2016), Fungal Biol., 120, 679-689 .
[Rasheed 2014] Rasheed, Z.; Alzolibani, A.A.; Al-Shobaili, H.A.; Saif, G.B.; Al Robaee, A.A. Biochemical and immunological studies on erythrocytes superoxide dismutase modified by nitric oxide in patients with alopecia areata implications in alopecia patchy persistent and alopecia universalis (2014), Immunol. Lett., 160, 50-57 .
[Zhang 2015] Zhang, Y.; Zhao, K.T.; Fox, S.G.; Kim, J.; Kirsch, D.R.; Ferrante, R.J.; Morimoto, R.I.; Silverman, R.B. Tertiary amine pyrazolones and their salts as inhibitors of mutant superoxide dismutase 1-dependent protein aggregation for the treatment of amyotrophic lateral sclerosis (2015), J. Med. Chem., 58, 5942-5949 .
[Li 2016c] Li, H.; Feng, Z.; Sun, Y.; Ning, S.; Zhou, W.; Liu, A.; Pan, F.; Zhao, X.; Zhu, H.; Lu, J. Engineering a thermostable iron superoxide dismutase based on manganese superoxide dismutase from Thermus thermophilus (2016), Process Biochem., 51, 39-47 .